Organism: Saccharomyces cerevisiae S288C
Source: Saccharomyces Genome Database (part 6 of 6)

- YPQ1 (YOL092W), cationic amino acid transporter: microarray RNA expression level, cellular response to stress
- TRM10 (YOL093W), tRNA (guanine(9)-N(1))-methyltransferase: microarray RNA expression level, cellular response to stress
- WRS1 (YOL097C), tryptophan--tRNA ligase WRS1: microarray RNA expression level, cellular response to stress; microarray RNA expression level
- IZH4 (YOL101C), Izh4p: microarray RNA expression level, cellular response to stress; microarray RNA expression level
- TPT1 (YOL102C), tRNA 2'-phosphotransferase: microarray RNA expression level, cellular response to stress
- ZEO1 (YOL109W), Zeo1p: microarray RNA expression level
- MSB4 (YOL112W), Rab GTPase-activating protein MSB4: microarray RNA expression level, cellular response to stress
- RPL18A (YOL120C), 60S ribosomal protein eL18 RPL18A: microarray RNA expression level
- RPS19A (YOL121C), 40S ribosomal protein eS19 RPS19A: chromatin immunoprecipitation-chip; microarray RNA expression level
- TRM11 (YOL124C), tRNA (guanine-N2-)-methyltransferase: microarray RNA expression level, cellular response to stress
- MDH2 (YOL126C), malate dehydrogenase MDH2: microarray RNA expression level
- RPL25 (YOL127W), 60S ribosomal protein uL23 RPL25: microarray RNA expression level
- HRT1 (YOL133W), SCF ubiquitin ligase complex subunit HRT1: microarray RNA expression level, cellular response to stress
- CDC33 (YOL139C), translation initiation factor eIF4E: microarray RNA expression level, cellular response to stress
- ARG8 (YOL140W), acetylornithine transaminase: microarray RNA expression level, cellular response to stress
- RRP40 (YOL142W), exosome non-catalytic core subunit RRP40: microarray RNA expression level, cellular response to stress
- RIB4 (YOL143C), lumazine synthase RIB4: microarray RNA expression level, cellular response to stress
- GRE2 (YOL151W), methylglyoxal reductase (NADPH-dependent) GRE2: microarray RNA expression level, cellular response to stress
- FRE7 (YOL152W), putative ferric-chelate reductase: microarray RNA expression level, cellular response to stress
- ZPS1 (YOL154W), Zps1p: microarray RNA expression level, cellular response to stress
- HPF1 (YOL155C), mannoprotein: microarray RNA expression level, cellular response to stress; microarray RNA expression level
- ENB1 (YOL158C), Enb1p: microarray RNA expression level, cellular response to stress
- PAU20 (YOL161C), seripauperin PAU20: microarray RNA expression level, cellular response to stress
- YOL162W, uncharacterized protein: microarray RNA expression level, cellular response to stress
- BDS1 (YOL164W), sulfuric ester hydrolase: microarray RNA expression level, cellular response to stress
- RRP6 (YOR001W), exosome nuclease subunit RRP6: microarray RNA expression level, cellular response to stress
- YSP3 (YOR003W), putative subtilisin-like protease YSP3: microarray RNA expression level, cellular response to stress
- UTP23 (YOR004W), rRNA-binding ribosome biosynthesis protein UTP23: microarray RNA expression level, cellular response to stress
- SGT2 (YOR007C), Sgt2p: microarray RNA expression level, cellular response to stress
- TIR4 (YOR009W), Tir4p: microarray RNA expression level, cellular response to stress
- AUS1 (YOR011W), ATP-binding cassette sterol transporter AUS1: microarray RNA expression level, cellular response to stress
- ROD1 (YOR018W), Rod1p: microarray RNA expression level, cellular response to stress
- HSP10 (YOR020C), Hsp10p: microarray RNA expression level, cellular response to stress
- SFM1 (YOR021C), protein-arginine N-methyltransferase SFM1: microarray RNA expression level, cellular response to stress
- BUB3 (YOR026W), Bub3p: microarray RNA expression level, cellular response to stress
- STI1 (YOR027W), Hsp90 cochaperone STI1: microarray RNA expression level, cellular response to stress; microarray RNA expression level
- CIN5 (YOR028C), Cin5p: microarray RNA expression level, cellular response to stress
- EXO1 (YOR033C), Rad2 family nuclease EXO1: microarray RNA expression level, cellular response to stress
- AKR2 (YOR034C), putative palmitoyltransferase AKR2: microarray RNA expression level, cellular response to stress
- PEP12 (YOR036W), SNAP receptor PEP12: microarray RNA expression level, cellular response to stress
- CYC2 (YOR037W), oxidoreductase: microarray RNA expression level, cellular response to stress
- CUE5 (YOR042W), ubiquitin-binding protein CUE5: microarray RNA expression level, cellular response to stress
- ETT1 (YOR051C), Ett1p: microarray RNA expression level, cellular response to stress
- SGT1 (YOR057W), co-chaperone SGT1: microarray RNA expression level, cellular response to stress
- ASE1 (YOR058C), Ase1p: microarray RNA expression level
- LPL1 (YOR059C), putative hydrolase: microarray RNA expression level, cellular response to stress
- RPL3 (YOR063W), 60S ribosomal protein uL3 RPL3: microarray RNA expression level, cellular response to stress; microarray RNA expression level
- YNG1 (YOR064C), Yng1p: microarray RNA expression level, cellular response to stress
- CYT1 (YOR065W), ubiquinol--cytochrome-c reductase catalytic subunit CYT1: microarray RNA expression level
- ALG8 (YOR067C), dolichyl-P-Glc:Glc1Man(9)GlcNAc(2)-PP-dolichol alpha-1,3-glucosyltransferase: microarray RNA expression level, cellular response to stress
- NRT1 (YOR071C), nicotinamide riboside transporter: microarray RNA expression level, cellular response to stress
- CDC21 (YOR074C), thymidylate synthase: microarray RNA expression level, cellular response to stress
- UFE1 (YOR075W), Ufe1p: microarray RNA expression level, cellular response to stress
- TGL5 (YOR081C), triacylglycerol lipase: microarray RNA expression level, cellular response to stress
- WHI5 (YOR083W), transcriptional repressor WHI5: microarray RNA expression level, cellular response to stress
- LPX1 (YOR084W), triglyceride lipase: microarray RNA expression level, cellular response to stress
- YVC1 (YOR087W), Yvc1p: microarray RNA expression level, cellular response to stress
- TMA46 (YOR091W), translation machinery-associated protein TMA46: microarray RNA expression level
- ARF3 (YOR094W), Arf family GTPase ARF3: microarray RNA expression level, cellular response to stress
- RKI1 (YOR095C), ribose-5-phosphate isomerase RKI1: microarray RNA expression level, cellular response to stress; microarray RNA expression level
- KTR1 (YOR099W), alpha-1,2-mannosyltransferase KTR1: microarray RNA expression level, cellular response to stress
- RAS1 (YOR101W), Ras family GTPase RAS1: microarray RNA expression level, cellular response to stress
- PIN2 (YOR104W), Pin2p: microarray RNA expression level, cellular response to stress
- LEU9 (YOR108W), 2-isopropylmalate synthase LEU9: microarray RNA expression level, cellular response to stress
- TFC7 (YOR110W), transcription factor TFIIIC subunit TFC7: microarray RNA expression level, cellular response to stress
- TRS33 (YOR115C), Trs33p: microarray RNA expression level, cellular response to stress
- RPT5 (YOR117W), proteasome regulatory particle base subunit RPT5: microarray RNA expression level, cellular response to stress
- CAT5 (YOR125C), putative monooxygenase CAT5: microarray RNA expression level, cellular response to stress
- IAH1 (YOR126C), isoamyl acetate-hydrolyzing esterase: microarray RNA expression level, cellular response to stress
- ADE2 (YOR128C), phosphoribosylaminoimidazole carboxylase ADE2: microarray RNA expression level, cellular response to stress
- EFT1 (YOR133W), elongation factor 2: microarray RNA expression level, cellular response to stress
- IDH2 (YOR136W), isocitrate dehydrogenase (NAD(+)) IDH2: microarray RNA expression level, cellular response to stress
- ELG1 (YOR144C), Elg1p: microarray RNA expression level, cellular response to stress
- PNO1 (YOR145C), Pno1p: microarray RNA expression level, cellular response to stress
- PDR5 (YOR153W), ATP-binding cassette multidrug transporter PDR5: microarray RNA expression level, cellular response to stress
- SLP1 (YOR154W), Slp1p: microarray RNA expression level, cellular response to stress
- PUP1 (YOR157C), proteasome core particle subunit beta 2: microarray RNA expression level, cellular response to stress
- MTR10 (YOR160W), mRNA transport regulator MTR10: microarray RNA expression level, cellular response to stress
- PNS1 (YOR161C), Pns1p: microarray RNA expression level, cellular response to stress
- YRR1 (YOR162C), Yrr1p: microarray RNA expression level, cellular response to stress
- RPS28A (YOR167C), 40S ribosomal protein eS28 RPS28A: microarray RNA expression level, cellular response to stress
- GLN4 (YOR168W), glutamine--tRNA ligase: microarray RNA expression level, cellular response to stress
- ALE1 (YOR175C), lysophospholipid acyltransferase: microarray RNA expression level, cellular response to stress
- MPC54 (YOR177C), Mpc54p: microarray RNA expression level, cellular response to stress
- SYC1 (YOR179C), cleavage polyadenylation factor subunit SYC1: microarray RNA expression level, cellular response to stress
- LAS17 (YOR181W), actin-binding protein LAS17: microarray RNA expression level, cellular response to stress
- RPS30B (YOR182C), 40S ribosomal protein eS30 RPS30B: microarray RNA expression level
- SER1 (YOR184W), O-phospho-L-serine:2-oxoglutarate transaminase: microarray RNA expression level, cellular response to stress
- YOR186W, uncharacterized protein: microarray RNA expression level, cellular response to stress
- ULS1 (YOR191W), translocase ULS1: microarray RNA expression level
- PEX27 (YOR193W), Pex27p: microarray RNA expression level
- TOA1 (YOR194C), transcription initiation factor IIA large subunit: microarray RNA expression level, cellular response to stress
- SLK19 (YOR195W), Slk19p: microarray RNA expression level
- LIP5 (YOR196C), lipoate synthase: microarray RNA expression level
- MCA1 (YOR197W), Ca(2+)-dependent cysteine protease MCA1: microarray RNA expression level, cellular response to stress
- MRM1 (YOR201C), Mrm1p: microarray RNA expression level, cellular response to stress
- HIS3 (YOR202W), imidazoleglycerol-phosphate dehydratase HIS3: microarray RNA expression level, cellular response to stress; microarray RNA expression level
- YOR203W: microarray RNA expression level, cellular response to stress
- DED1 (YOR204W), DEAD-box ATP-dependent RNA helicase DED1: microarray RNA expression level, cellular response to stress
- NOC2 (YOR206W), mRNA-binding ribosome synthesis protein NOC2: microarray RNA expression level, cellular response to stress
- RET1 (YOR207C), DNA-directed RNA polymerase III core subunit RET1: microarray RNA expression level, cellular response to stress
- STE13 (YOR219C), Ste13p: microarray RNA expression level, cellular response to stress
- RPB8 (YOR224C), DNA-directed RNA polymerase core subunit RPB8: microarray RNA expression level, cellular response to stress; microarray RNA expression level
- ISU2 (YOR226C), putative iron-binding protein ISU2: microarray RNA expression level, cellular response to stress
- KIN4 (YOR233W), putative serine/threonine protein kinase KIN4: microarray RNA expression level, cellular response to stress
- RPL33B (YOR234C), 60S ribosomal protein eL33 RPL33B: microarray RNA expression level, cellular response to stress; chromatin immunoprecipitation-chip; microarray RNA expression level
- DFR1 (YOR236W), dihydrofolate reductase: microarray RNA expression level, cellular response to stress
- HES1 (YOR237W), oxysterol-binding protein related protein HES1: microarray RNA expression level, cellular response to stress
- PUS7 (YOR243C), pseudouridine synthase PUS7: microarray RNA expression level, cellular response to stress
- ESA1 (YOR244W), NuA4 histone acetyltransferase complex catalytic subunit ESA1: microarray RNA expression level
- DGA1 (YOR245C), diacylglycerol O-acyltransferase: microarray RNA expression level, cellular response to stress
- CLP1 (YOR250C), cleavage polyadenylation factor subunit CLP1: microarray RNA expression level, cellular response to stress
- TMA16 (YOR252W), Tma16p: microarray RNA expression level, cellular response to stress
- CDC31 (YOR257W), centrin: microarray RNA expression level, cellular response to stress
- HNT3 (YOR258W), DNA 5'-adenosine monophosphate hydrolase: microarray RNA expression level, cellular response to stress
- RPT4 (YOR259C), proteasome regulatory particle base subunit RPT4: microarray RNA expression level, cellular response to stress
- RPN8 (YOR261C), proteasome regulatory particle lid subunit RPN8: microarray RNA expression level, cellular response to stress
- RBL2 (YOR265W), Rbl2p: microarray RNA expression level, cellular response to stress
- HRK1 (YOR267C), putative serine/threonine protein kinase HRK1: microarray RNA expression level, cellular response to stress
- PAC1 (YOR269W), Pac1p: microarray RNA expression level, cellular response to stress
- VPH1 (YOR270C), H(+)-transporting V0 sector ATPase subunit a: microarray RNA expression level, cellular response to stress; microarray RNA expression level
- FSF1 (YOR271C), Fsf1p: microarray RNA expression level, cellular response to stress
- YTM1 (YOR272W), Ytm1p: microarray RNA expression level, cellular response to stress
- RFM1 (YOR279C), Rfm1p: microarray RNA expression level
- YOR283W, phosphoglycerate mutase: microarray RNA expression level, cellular response to stress
- HUA2 (YOR284W), Hua2p: microarray RNA expression level, cellular response to stress
- RDL1 (YOR285W), thiosulfate sulfurtransferase RDL1: microarray RNA expression level
- RRP36 (YOR287C), rRNA-processing protein RRP36: microarray RNA expression level, cellular response to stress
- MPD1 (YOR288C), protein disulfide isomerase MPD1: microarray RNA expression level, cellular response to stress
- RPS10A (YOR293W), 40S ribosomal protein eS10 RPS10A: microarray RNA expression level
- RRS1 (YOR294W), ribosome biogenesis protein RRS1: microarray RNA expression level, cellular response to stress
- YOR296W, uncharacterized protein: microarray RNA expression level
- MBF1 (YOR298C-A), multiprotein-bridging factor 1: microarray RNA expression level, cellular response to stress; microarray RNA expression level
- BUD7 (YOR299W), exomer complex subunit: microarray RNA expression level, cellular response to stress
- CPA1 (YOR303W), carbamoyl-phosphate synthase (glutamine-hydrolyzing) CPA1: microarray RNA expression level, cellular response to stress
- MCH5 (YOR306C), riboflavin transporter: microarray RNA expression level, cellular response to stress
- SLY41 (YOR307C), Sly41p: microarray RNA expression level, cellular response to stress
- YOR309C: microarray RNA expression level, cellular response to stress
- NOP58 (YOR310C), RNA-processing protein NOP58: microarray RNA expression level, cellular response to stress; microarray RNA expression level
- DGK1 (YOR311C), diacylglycerol kinase: microarray RNA expression level, cellular response to stress
- RPL20B (YOR312C), 60S ribosomal protein eL20 RPL20B: chromatin immunoprecipitation-chip; microarray RNA expression level
- YOR318C: microarray RNA expression level, cellular response to stress
- HSH49 (YOR319W), U2 snRNP complex subunit HSH49: microarray RNA expression level, cellular response to stress; microarray RNA expression level
- GNT1 (YOR320C), glucose N-acetyltransferase: microarray RNA expression level, cellular response to stress
- PMT3 (YOR321W), dolichyl-phosphate-mannose-protein mannosyltransferase PMT3: microarray RNA expression level, cellular response to stress
- PRO2 (YOR323C), glutamate-5-semialdehyde dehydrogenase: microarray RNA expression level, cellular response to stress
- MYO2 (YOR326W), myosin 2: microarray RNA expression level, cellular response to stress
- MIP1 (YOR330C), DNA-directed DNA polymerase gamma MIP1: microarray RNA expression level, cellular response to stress
- MRS2 (YOR334W), Mrs2p: microarray RNA expression level, cellular response to stress
- YOR338W, uncharacterized protein: microarray RNA expression level, cellular response to stress; microarray RNA expression level
- RPA43 (YOR340C), DNA-directed RNA polymerase I subunit RPA43: microarray RNA expression level, cellular response to stress
- RPA190 (YOR341W), DNA-directed RNA polymerase I core subunit RPA190: microarray RNA expression level, cellular response to stress
- YOR342C, uncharacterized protein: microarray RNA expression level, cellular response to stress
- PUT4 (YOR348C), proline permease PUT4: microarray RNA expression level, cellular response to stress
- MSC6 (YOR354C), Msc6p: microarray RNA expression level, cellular response to stress
- GDS1 (YOR355W), Gds1p: microarray RNA expression level, cellular response to stress; microarray RNA expression level
- SNX3 (YOR357C), Snx3p: microarray RNA expression level, cellular response to stress
- HAP5 (YOR358W), Hap5p: microarray RNA expression level, cellular response to stress
- VTS1 (YOR359W), Vts1p: microarray RNA expression level, cellular response to stress
- PDE2 (YOR360C), 3',5'-cyclic-nucleotide phosphodiesterase PDE2: microarray RNA expression level, cellular response to stress; microarray RNA expression level
- PRT1 (YOR361C), translation initiation factor eIF3 core subunit b: microarray RNA expression level, cellular response to stress; microarray RNA expression level
- PRE10 (YOR362C), proteasome core particle subunit alpha 7: microarray RNA expression level, cellular response to stress
- SCP1 (YOR367W), Scp1p: microarray RNA expression level, cellular response to stress
- RAD17 (YOR368W), Rad17p: microarray RNA expression level, cellular response to stress
- RPS12 (YOR369C), 40S ribosomal protein eS12 RPS12: microarray RNA expression level
- GPB1 (YOR371C), Gpb1p: microarray RNA expression level, cellular response to stress
- RDR1 (YOR380W), Rdr1p: microarray RNA expression level, cellular response to stress
- FIT2 (YOR382W), Fit2p: microarray RNA expression level, cellular response to stress
- YOR385W, uncharacterized protein: microarray RNA expression level
- FEX1 (YOR390W), fluoride transporter: microarray RNA expression level, cellular response to stress
- HAT1 (YPL001W), histone acetyltransferase catalytic subunit HAT1: microarray RNA expression level, cellular response to stress
- SNF8 (YPL002C), ESCRT-II subunit protein SNF8: microarray RNA expression level, cellular response to stress
- CHL1 (YPL008W), DNA helicase: microarray RNA expression level, cellular response to stress
- RRP12 (YPL012W), mRNA-binding protein RRP12: microarray RNA expression level, cellular response to stress
- MRPS16 (YPL013C), mitochondrial 37S ribosomal protein bS16m MRPS16: microarray RNA expression level, cellular response to stress
- CIP1 (YPL014W), Cip1p: microarray RNA expression level
- IRC15 (YPL017C), Irc15p: microarray RNA expression level, cellular response to stress
- VTC3 (YPL019C), vacuolar transporter chaperone: microarray RNA expression level, cellular response to stress
- ULP1 (YPL020C), SUMO protease ULP1: microarray RNA expression level
- RMI1 (YPL024W), Rmi1p: microarray RNA expression level, cellular response to stress
- SKS1 (YPL026C), putative serine/threonine protein kinase SKS1: microarray RNA expression level, cellular response to stress; microarray RNA expression level
- SMA1 (YPL027W), Sma1p: microarray RNA expression level, cellular response to stress
- ERG10 (YPL028W), acetyl-CoA C-acetyltransferase: microarray RNA expression level, cellular response to stress
- TRM44 (YPL030W), tRNA (uracil) methyltransferase: microarray RNA expression level, cellular response to stress
- YFS1 (YPL034W), Yfs1p: microarray RNA expression level, cellular response to stress
- EGD1 (YPL037C), Egd1p: microarray RNA expression level, cellular response to stress; microarray RNA expression level
- MRX11 (YPL041C), Mrx11p: microarray RNA expression level, cellular response to stress
- SSN3 (YPL042C), cyclin-dependent serine/threonine protein kinase SSN3: microarray RNA expression level, cellular response to stress
- NOP4 (YPL043W), mRNA-binding ribosome biosynthesis protein NOP4: microarray RNA expression level, cellular response to stress
- SGF11 (YPL047W), SAGA histone acetyltransferase complex subunit SGF11: microarray RNA expression level, cellular response to stress
- CAM1 (YPL048W), translation elongation factor EF1B gamma: microarray RNA expression level
- ARL3 (YPL051W), Arf family GTPase ARL3: microarray RNA expression level, cellular response to stress
- OAZ1 (YPL052W), Oaz1p: microarray RNA expression level, cellular response to stress
- PDR12 (YPL058C), ATP-binding cassette multidrug transporter PDR12: microarray RNA expression level, cellular response to stress
- GRX5 (YPL059W), monothiol glutaredoxin GRX5: microarray RNA expression level, cellular response to stress
- MFM1 (YPL060W), Mfm1p: microarray RNA expression level
- ALD6 (YPL061W), aldehyde dehydrogenase (NADP(+)) ALD6: microarray RNA expression level
- HTC1 (YPL067C), Htc1p: microarray RNA expression level
- YPL068C, uncharacterized protein: microarray RNA expression level, cellular response to stress
- YPL071C, uncharacterized protein: microarray RNA expression level, cellular response to stress
- GCR1 (YPL075W), transcription regulator GCR1: microarray RNA expression level, cellular response to stress
- RPL21B (YPL079W), 60S ribosomal protein eL21 RPL21B: microarray RNA expression level, cellular response to stress; microarray RNA expression level
- RPS9A (YPL081W), 40S ribosomal protein uS4 RPS9A: microarray RNA expression level, cellular response to stress; microarray RNA expression level
- MOT1 (YPL082C), DNA-binding ATPase: microarray RNA expression level, cellular response to stress
- BRO1 (YPL084W), Bro1p: microarray RNA expression level, cellular response to stress
- SEC16 (YPL085W), COPII coat assembly protein SEC16: microarray RNA expression level, cellular response to stress
- ELP3 (YPL086C), Elongator subunit ELP3: microarray RNA expression level, cellular response to stress
- YPL088W, aldo-keto reductase superfamily protein: microarray RNA expression level, cellular response to stress
- RPS6A (YPL090C), 40S ribosomal protein eS6 RPS6A: microarray RNA expression level, cellular response to stress; chromatin immunoprecipitation-chip; microarray RNA expression level
- SSU1 (YPL092W), Ssu1p: microarray RNA expression level, cellular response to stress; microarray RNA expression level
- NOG1 (YPL093W), putative GTPase NOG1: microarray RNA expression level, cellular response to stress
- SEC62 (YPL094C), Sec63 complex subunit SEC62: microarray RNA expression level, cellular response to stress
- EEB1 (YPL095C), medium-chain fatty acid ethyl ester synthase/esterase: microarray RNA expression level, cellular response to stress; microarray RNA expression level
- PNG1 (YPL096W), peptide-N4-(N-acetyl-beta-glucosaminyl)asparagine amidase: microarray RNA expression level, cellular response to stress
- ATG21 (YPL100W), Atg21p: microarray RNA expression level, cellular response to stress
- ELP4 (YPL101W), Elongator subunit ELP4: microarray RNA expression level, cellular response to stress
- SSE1 (YPL106C), adenyl-nucleotide exchange factor SSE1: microarray RNA expression level, cellular response to stress
- DPC25 (YPL107W), Dpc25p: microarray RNA expression level
- CAR1 (YPL111W), arginase: microarray RNA expression level, cellular response to stress; microarray RNA expression level
- IDI1 (YPL117C), isopentenyl-diphosphate delta-isomerase IDI1: microarray RNA expression level, cellular response to stress
- MRP51 (YPL118W), mitochondrial 37S ribosomal protein bS1m MRP51: microarray RNA expression level
- DBP1 (YPL119C), putative DEAD-box ATP-dependent RNA helicase DBP1: microarray RNA expression level, cellular response to stress
- NAN1 (YPL126W), Nan1p: microarray RNA expression level, cellular response to stress
- TBF1 (YPL128C), Tbf1p: microarray RNA expression level, cellular response to stress
- TAF14 (YPL129W), TATA-binding protein-associated factor TAF14: microarray RNA expression level, cellular response to stress
- RPL5 (YPL131W), 60S ribosomal protein uL18 RPL5: microarray RNA expression level, cellular response to stress; microarray RNA expression level
- SPP1 (YPL138C), Spp1p: microarray RNA expression level, cellular response to stress; microarray RNA expression level
- RPL33A (YPL143W), 60S ribosomal protein eL33 RPL33A: microarray RNA expression level, cellular response to stress; microarray RNA expression level
- POC4 (YPL144W), Poc4p: microarray RNA expression level, cellular response to stress
- KIP2 (YPL155C), Kip2p: microarray RNA expression level, cellular response to stress
- TGS1 (YPL157W), RNA methyltransferase: microarray RNA expression level, cellular response to stress
- PET20 (YPL159C), Pet20p: microarray RNA expression level, cellular response to stress; microarray RNA expression level
- CDC60 (YPL160W), leucine--tRNA ligase CDC60: microarray RNA expression level, cellular response to stress
- SVS1 (YPL163C), Svs1p: microarray RNA expression level, cellular response to stress
- DAP1 (YPL170W), Dap1p: microarray RNA expression level, cellular response to stress
- OYE3 (YPL171C), NADPH dehydrogenase: microarray RNA expression level, cellular response to stress
- COX10 (YPL172C), protoheme IX farnesyltransferase: microarray RNA expression level, cellular response to stress
- NIP100 (YPL174C), Nip100p: microarray RNA expression level
- SPT14 (YPL175W), phosphatidylinositol N-acetylglucosaminyltransferase SPT14: microarray RNA expression level, cellular response to stress
- TRE1 (YPL176C), Tre1p: microarray RNA expression level, cellular response to stress
- CUP9 (YPL177C), Cup9p: microarray RNA expression level, cellular response to stress
- TCO89 (YPL180W), Tco89p: microarray RNA expression level, cellular response to stress
- RTT10 (YPL183C), tRNA (34-2'-O)-methyltransferase regulator RTT10: microarray RNA expression level, cellular response to stress
- MRN1 (YPL184C), Mrn1p: microarray RNA expression level, cellular response to stress
- UIP4 (YPL186C), Uip4p: microarray RNA expression level, cellular response to stress
- MF(ALPHA)1 (YPL187W), Mf(Alpha)1p: microarray RNA expression level, cellular response to stress
- RSA1 (YPL193W), Rsa1p: microarray RNA expression level, cellular response to stress
- YPL197C: microarray RNA expression level
- RPL7B (YPL198W), 60S ribosomal protein uL30 RPL7B: microarray RNA expression level, cellular response to stress; microarray RNA expression level
- YPL199C, Smr domain-containing protein: microarray RNA expression level, cellular response to stress
- AFT2 (YPL202C), Aft2p: microarray RNA expression level, cellular response to stress
- PGC1 (YPL206C), phosphatidylglycerol phospholipase: microarray RNA expression level, cellular response to stress
- IPL1 (YPL209C), aurora kinase: microarray RNA expression level, cellular response to stress
- NIP7 (YPL211W), ribosome biosynthesis protein NIP7: microarray RNA expression level, cellular response to stress
- LEA1 (YPL213W), U2 snRNP complex subunit LEA1: microarray RNA expression level
- THI6 (YPL214C), bifunctional hydroxyethylthiazole kinase/thiamine-phosphate diphosphorylase: microarray RNA expression level, cellular response to stress
- CBP3 (YPL215W), Cbp3p: microarray RNA expression level, cellular response to stress
- BMS1 (YPL217C), GTPase BMS1: microarray RNA expression level, cellular response to stress
- PCL8 (YPL219W), Pcl8p: microarray RNA expression level, cellular response to stress
- RPL1A (YPL220W), 60S ribosomal protein uL1 RPL1A: microarray RNA expression level
- FLC1 (YPL221W), flavin adenine dinucleotide transporter: microarray RNA expression level, cellular response to stress
- GRE1 (YPL223C), Gre1p: microarray RNA expression level, cellular response to stress
- NEW1 (YPL226W), New1p: microarray RNA expression level, cellular response to stress; microarray RNA expression level
- ALG5 (YPL227C), dolichyl-phosphate beta-glucosyltransferase: microarray RNA expression level, cellular response to stress
- YPL229W, uncharacterized protein: microarray RNA expression level, cellular response to stress
- FAS2 (YPL231W), trifunctional fatty acid synthase subunit FAS2: microarray RNA expression level, cellular response to stress
- SSO1 (YPL232W), syntaxin: microarray RNA expression level, cellular response to stress
- SUI3 (YPL237W), translation initiation factor eIF2 subunit beta: microarray RNA expression level, cellular response to stress
- HSP82 (YPL240C), Hsp90 family chaperone HSP82: microarray RNA expression level
- CIN2 (YPL241C), GTPase-activating protein CIN2: microarray RNA expression level, cellular response to stress
- YPL245W, nuclease-helicase domain-containing protein: microarray RNA expression level, cellular response to stress; microarray RNA expression level
- RPL36B (YPL249C-A), 60S ribosomal protein eL36 RPL36B: microarray RNA expression level, cellular response to stress; microarray RNA expression level
- ATG41 (YPL250C), Atg41p: microarray RNA expression level, cellular response to stress
- YPL251W: microarray RNA expression level
- YAH1 (YPL252C), adrenodoxin: microarray RNA expression level
- CLN2 (YPL256C), cyclin CLN2: microarray RNA expression level, cellular response to stress
- THI21 (YPL258C), bifunctional hydroxymethylpyrimidine kinase/phosphomethylpyrimidine kinase: microarray RNA expression level, cellular response to stress
- CUB1 (YPL260W), Cub1p: microarray RNA expression level, cellular response to stress; microarray RNA expression level
- KEL3 (YPL263C), Kel3p: microarray RNA expression level, cellular response to stress
- YPL264C, uncharacterized protein: microarray RNA expression level, cellular response to stress
- DIP5 (YPL265W), dicarboxylic amino acid permease: microarray RNA expression level, cellular response to stress
- DIM1 (YPL266W), putative dimethyladenosine transferase: microarray RNA expression level, cellular response to stress
- ACM1 (YPL267W), Acm1p: microarray RNA expression level, cellular response to stress; microarray RNA expression level
- KAR9 (YPL269W), Kar9p: microarray RNA expression level
- SAM4 (YPL273W), S-adenosylmethionine-homocysteine S-methyltransferase SAM4: microarray RNA expression level, cellular response to stress
- YPL277C, uncharacterized protein: microarray RNA expression level, cellular response to stress
- ERR2 (YPL281C), phosphopyruvate hydratase ERR2: microarray RNA expression level
- YPR003C, uncharacterized protein: microarray RNA expression level, cellular response to stress; microarray RNA expression level
- HAL1 (YPR005C), Hal1p: microarray RNA expression level, cellular response to stress
- RPA135 (YPR010C), DNA-directed RNA polymerase I core subunit RPA135: microarray RNA expression level, cellular response to stress; microarray RNA expression level
- CMR3 (YPR013C), Cmr3p: microarray RNA expression level, cellular response to stress
- TIF6 (YPR016C), translation initiation factor 6: microarray RNA expression level
- RLF2 (YPR018W), Rlf2p: microarray RNA expression level, cellular response to stress
- MCM4 (YPR019W), MCM DNA helicase complex subunit MCM4: microarray RNA expression level, cellular response to stress
- ATP20 (YPR020W), F1F0 ATP synthase subunit g: microarray RNA expression level
- CCL1 (YPR025C), TFIIH complex kinase subunit CCL1: microarray RNA expression level
- YOP1 (YPR028W), Yop1p: microarray RNA expression level
- APL4 (YPR029C), AP-1 complex subunit gamma: microarray RNA expression level, cellular response to stress
- HTS1 (YPR033C), histidine--tRNA ligase: microarray RNA expression level, cellular response to stress
- VMA13 (YPR036W), H(+)-transporting V1 sector ATPase subunit H: microarray RNA expression level, cellular response to stress
- ERV2 (YPR037C), flavin-linked sulfhydryl oxidase: microarray RNA expression level, cellular response to stress; microarray RNA expression level
- TIF5 (YPR041W), translation initiation factor eIF5: microarray RNA expression level, cellular response to stress; microarray RNA expression level
- RPL43A (YPR043W), 60S ribosomal protein eL43 RPL43A: microarray RNA expression level
- OPI11 (YPR044C), Dubious open reading frame; unlikely to encode a functional protein, based on available experimental and comparative sequence data; largely overlaps verified gene RPL43A/YPR043W; deletion confers sensitivity to GSAO: microarray RNA expression level
- MCM16 (YPR046W), Mcm16p: microarray RNA expression level
- ATG11 (YPR049C), autophagy protein ATG11: microarray RNA expression level, cellular response to stress
- MAK3 (YPR051W), peptide alpha-N-acetyltransferase MAK3: microarray RNA expression level, cellular response to stress
- SEC8 (YPR055W), exocyst subunit SEC8: microarray RNA expression level, cellular response to stress
- BRR1 (YPR057W), Brr1p: microarray RNA expression level, cellular response to stress; microarray RNA expression level
- YMC1 (YPR058W), organic acid transporter: microarray RNA expression level, cellular response to stress
- ARO7 (YPR060C), chorismate mutase ARO7: microarray RNA expression level, cellular response to stress
- JID1 (YPR061C), Jid1p: microarray RNA expression level, cellular response to stress
- YPR064W, uncharacterized protein: microarray RNA expression level, cellular response to stress
- ISA2 (YPR067W), Isa2p: microarray RNA expression level, cellular response to stress
- SPE3 (YPR069C), spermidine synthase: microarray RNA expression level
- YPR071W, uncharacterized protein: microarray RNA expression level, cellular response to stress
- TKL1 (YPR074C), transketolase TKL1: microarray RNA expression level, cellular response to stress; microarray RNA expression level
- SRP54 (YPR088C), RNA-binding signal recognition particle subunit SRP54: microarray RNA expression level, cellular response to stress
- TMH18 (YPR098C), Tmh18p: microarray RNA expression level, cellular response to stress
- SNT309 (YPR101W), Snt309p: microarray RNA expression level, cellular response to stress
- RPL11A (YPR102C), 60S ribosomal protein uL5 RPL11A: microarray RNA expression level, cellular response to stress; chromatin immunoprecipitation-chip
- PRE2 (YPR103W), proteasome core particle subunit beta 5: microarray RNA expression level, cellular response to stress; chromatin immunoprecipitation-chip
- ISR1 (YPR106W), putative protein kinase ISR1: microarray RNA expression level, cellular response to stress
- YTH1 (YPR107C), cleavage polyadenylation factor RNA-binding subunit YTH1: microarray RNA expression level, cellular response to stress
- RPC40 (YPR110C), DNA-directed RNA polymerase core subunit RPC40: microarray RNA expression level, cellular response to stress
- MRD1 (YPR112C), RNA-binding ribosome biosynthesis protein MRD1: microarray RNA expression level, cellular response to stress
- THI22 (YPR121W), putative phosphomethylpyrimidine kinase: microarray RNA expression level, cellular response to stress
- YPR123C: microarray RNA expression level, cellular response to stress
- YLH47 (YPR125W), Ylh47p: microarray RNA expression level, cellular response to stress
- RPS23B (YPR132W), 40S ribosomal protein uS12 RPS23B: microarray RNA expression level, cellular response to stress
- TOM5 (YPR133W-A), Tom5p: microarray RNA expression level, cellular response to stress
- CTF4 (YPR135W), chromatin-binding protein CTF4: microarray RNA expression level, cellular response to stress
- RRP9 (YPR137W), ribosomal RNA-processing protein RRP9: microarray RNA expression level, cellular response to stress
- KAR3 (YPR141C), Kar3p: microarray RNA expression level, cellular response to stress
- RRP15 (YPR143W), rRNA-processing protein RRP15: microarray RNA expression level, cellular response to stress
- NOC4 (YPR144C), ribosome biosynthesis protein NOC4: microarray RNA expression level, cellular response to stress
- NCE102 (YPR149W), Nce102p: microarray RNA expression level, cellular response to stress
- TDA6 (YPR157W), Tda6p: microarray RNA expression level, cellular response to stress
- CUR1 (YPR158W), Cur1p: microarray RNA expression level, cellular response to stress
- TIF3 (YPR163C), Tif3p: microarray RNA expression level, cellular response to stress
- MRP2 (YPR166C), mitochondrial 37S ribosomal protein uS14m MRP2: microarray RNA expression level, cellular response to stress
- MET16 (YPR167C), phosphoadenylyl-sulfate reductase (thioredoxin): microarray RNA expression level, cellular response to stress
- CSA1 (YPR174C), Csa1p: microarray RNA expression level, cellular response to stress
- DPB2 (YPR175W), DNA polymerase epsilon noncatalytic subunit: microarray RNA expression level, cellular response to stress
- HDA3 (YPR179C), Hda3p: microarray RNA expression level, cellular response to stress
- DPM1 (YPR183W), dolichyl-phosphate beta-D-mannosyltransferase: microarray RNA expression level, cellular response to stress
- GDB1 (YPR184W), bifunctional 4-alpha-glucanotransferase/amylo-alpha-1,6-glucosidase: microarray RNA expression level, cellular response to stress
- PZF1 (YPR186C), Pzf1p: microarray RNA expression level, cellular response to stress
- RPO26 (YPR187W), DNA-directed RNA polymerase core subunit RPO26: microarray RNA expression level, cellular response to stress
- RPC82 (YPR190C), DNA-directed RNA polymerase III subunit C82: microarray RNA expression level, cellular response to stress
- OPT2 (YPR194C), Opt2p: microarray RNA expression level, cellular response to stress
- YPR196W, putative maltose-responsive transcription factor: microarray RNA expression level, cellular response to stress
- ARR1 (YPR199C), Arr1p: microarray RNA expression level, cellular response to stress

Regulator: SFP1
Regulator gene: YLR403W, zinc-coordinating transcription factor SFP1
